Pathway figure: Schematic illustration of YTHDF2 mediating the action of BDNF stimulating the proliferation of porcine follicle granulosa cells
Paper: YTHDF2 as a Mediator in BDNF-Induced Proliferation of Porcine Follicular Granulosa Cells. Kening Liu, et al. Int J Mol Sci. 2024 Feb;25(4). PMC10889522, F6
Automatic matches of the figure's words to Homo sapiens gene names (unchecked): BDNF, YTHDF2, PCNA, CDK4

Caption: A schematic illustration of YTHDF2 mediating the action of BDNF stimulating the proliferation of porcine follicle granulosa cells. BDNF activates the ERK1/2 pathway to upregulate YTHDF2 expression, and YTHDF2 upregulates CDK4 and PCNA expression to promote GC proliferation. Black arrows represent expression promotion
